An enzyme class
Reactions measured:
- L-Ascorbate <-> H+ + Monodehydroascorbate
- 3,4',5-Trihydroxystilbene <-> 3,5,3',4'-Tetrahydroxystilbene
- 3 H+ + O2 + 4-Nitrocatechol <-> H2O + Nitrite + Benzene-1,2,4-triol
- O2 + 2 4-Chlorophenoxyacetate <-> 2 Glyoxylate + 2 4-Chlorophenol
- 2 H+ + O2 + 2 e- + Fluorene <-> H2O + Fluoren-9-ol
- Reduced acceptor + alpha-Pinene <-> H2O + Acceptor + Myrtenol
- H+ + O2 + alpha-Pinene <-> H2O + Pinocarveol
- O2 + Reduced acceptor + Dihydroceramide <-> 2 H2O + Acceptor + N-Acylsphingosine
- H+ + NADPH + O2 + 1-beta, 25-Dihydroxyvitamin D3 <-> H2O + NADP+ + Trihydroxyvitamin D3
- H+ + NADPH + O2 + Calcidiol <-> H2O + NADP+ + Dihydroxyvitamin D3
- H+ + NADPH + O2 + 3-epi-1-beta, 25-Dihydroxyvitamin D3 <-> H2O + NADP+ + 3-epi-Trihydroxyvitamin D3
- H+ + NADPH + O2 + 3-epi-1-alpha, 25-Dihydroxyvitamin D3 <-> H2O + NADP+ + 3-epi-Trihydroxyvitamin D3
- 2 NADH + O2 + N-Octanoyl-D-erythro-sphinganine <-> 2 NAD+ + 2 H2O + N-Octanoyl-D-erythro-sphingosine
- H+ + NADPH + O2 + 4-Coumaroylshikimate <-> H2O + NADP+ + 5-O-Caffeoylshikimic acid
- H+ + NADPH + O2 + trans-5-O-(4-Coumaroyl)-D-quinate <-> H2O + NADP+ + trans-5-O-caffeoyl-D-quinate
- 2 H+ + L-Tryptophan + 2 NADPH + 2 O2 <-> 3 H2O + 2 NADP+ + CO2 + Indole-3-acetaldoxime
- O2 + [reduced NADPH-hemoprotein reductase] + Marnerol <-> H2O + [oxidized NADPH-hemoprotein reductase] + 23-Hydroxymarnerol
- Marnerol + Marnerol oxidase <-> Enzyme-ligand complex
- H+ + NADPH + O2 + 4-Hydroxycinnamyl aldehyde <-> H2O + NADP+ + Caffeic aldehyde
- Cl- + 2 H+ + FAD + Premalbrancheamide <-> FADH2 + Malbrancheamide B
- Cl- + 2 H+ + FAD + Premalbrancheamide <-> FADH2 + Isomalbrancheamide B
- Cl- + 2 H+ + FAD + Malbrancheamide B <-> FADH2 + Malbrancheamide
- Cl- + 2 H+ + FAD + Isomalbrancheamide B <-> FADH2 + Malbrancheamide

EC 1.14, Acting on paired donors with incorporation of molecular oxygen (SABIO-RK enzyme)
Class: Oxidoreductases > Acting on paired donors with incorporation of molecular oxygen